A KEGG ortholog group

Reactions catalysed:
* ATP + Thiamin monophosphate <=> ADP + Thiamin diphosphate (R00617)

Pathways:
* Thiamine metabolism (map00730)
* Metabolic pathways (map01100)
* Biosynthesis of cofactors (map01240)

Modules:
* Thiamine biosynthesis, prokaryotes, AIR (+ DXP/tyrosine) => TMP/TPP (M00127)
* Thiamine biosynthesis, prokaryotes, AIR (+ DXP/glycine) => TMP/TPP (M00895)
* Thiamine biosynthesis, archaea, AIR (+ NAD+) => TMP/TPP (M00896)

Functional classification:
* Enzymes > 2. Transferases > 2.7  Transferring phosphorus-containing groups > 2.7.4  Phosphotransferases with a phosphate group as acceptor > 2.7.4.16  thiamine-phosphate kinase

The ortholog described above: thiamine-monophosphate kinase
KEGG ortholog K00946
Symbol: thiL
EC: 2.7.4.16

Genes in model organisms:
* Escherichia coli K-12 MG1655: thiL
* Bacillus subtilis subsp. subtilis 168: thiL
* Mycobacterium tuberculosis H37Rv: thiL
* Pseudomonas aeruginosa PAO1: thiL
* Synechocystis sp. PCC 6803: slr1787

Cross-references:
* COG: COG0611
* GO: 0009030

References:
* Webb E and Downs D. Characterization of thiL, encoding thiamin-monophosphate kinase, in Salmonella typhimurium. J Biol Chem 272:15702-7 (1997) PMID:9188462
